Regulon: NagC regulon
Organism: Aeromonas hydrophila subsp. hydrophila ATCC 7966
Source: RegPrecise 3
Regulator type: Transcription factor
Regulation mode: repressor
Size: 8 genes in 3 operons
Method: comparative genomics reconstruction; positions are relative to the first gene's start codon
Biological process: N-acetylglucosamine utilization
Effector: N-acetylglucosamine-6-phosphate
Regulator family: ROK
Regulator locus tag: AHA_1524
Regulog: NagC - Psychromonadaceae/Aeromonadales

Regulated operons:
Operon nagE-hex
  Site: TTGTTTTATAGCGTAAATAAA at -208 (score 5.8)
  nagE (AHA_1527): PTS system, N-acetylglucosamine-specific IIA component (EC 2.7.1.69) / PTS system, N-acetylglucosamine-specific IIB component (EC 2.7.1.69) / PTS system, N-acetylglucosamine-specific IIC component (EC 2.7.1.69)
  hex (AHA_1528): Beta-hexosaminidase (EC 3.2.1.52)
Operon ptsH-ptsI-crr
  Site: TTATTTTTCGTTATAAAATAA at -228 (score 6.1)
  ptsH (AHA_3039): Phosphocarrier protein of PTS system
  ptsI (AHA_3040): Phosphoenolpyruvate-protein phosphotransferase of PTS system (EC 2.7.3.9)
  crr (AHA_3041): PTS system, glucose-specific IIA component (EC 2.7.1.69)
Operon nagB-nagA-nagC
  Site: TTTATTTACGCTATAAAACAA at -86 (score 5.8)
  nagB (AHA_1526): Glucosamine-6-phosphate deaminase (EC 3.5.99.6)
  nagA (AHA_1525): N-acetylglucosamine-6-phosphate deacetylase (EC 3.5.1.25)
  nagC (AHA_1524): N-acetylglucosamine-6P-responsive transcriptional repressor NagC, ROK family
